Pathway: tricarboxylic acid cycle
Organism: Trichlorobacter lovleyi (strain ATCC BAA-1151 / DSM 17278 / SZ) (Geobacter lovleyi)

Class: Carbohydrate metabolism

Sub-pathway: succinate from succinyl-CoA (ligase route)
Step 1 of 1: Succinate--CoA ligase [ADP-forming] subunit beta, gene sucC (Glov_2717), UniProt B3E7B3, EC 6.2.1.5
  succinyl-CoA + ADP + phosphate => succinate + ATP + CoA [RHEA:17661]
  succinyl-CoA + GDP + phosphate => GTP + succinate + CoA [RHEA:22120]
  Cofactors: Mg(2+)
  Evidence for the pathway: by sequence model
